Pathway figure: Potential mechanism of TUDCA in treating AD
Paper: Tauroursodeoxycholic acid: a bile acid that may be used for the prevention and treatment of Alzheimer’s disease. Honghu Song, et al. Front Neurosci. 2024;18(NA). PMC10909943, F1
Automatic matches of the figure's words to Homo sapiens gene names (unchecked): APP

Caption: The potential mechanism of TUDCA in treating AD. The potential mechanisms of TUDCA in treating AD may be related to reducing Amyloid-β protein deposition, regulating apoptotic pathways, preventing tau hyperphosphorylation and aggregation, protecting neuronal synapses, exerting anti-inflammatory effects, and improving metabolic disorders. The therapeutic effects of TUDCA are represented by brown arrows, while the brown arrows with flat heads indicate the inhibitory effects on specific pathways
